5-Dehydroavenasterol <=> Isofucosterol
KEGG reaction R07487

[Equation]
5-Dehydroavenasterol <=> Isofucosterol

[Compounds]
Isofucosterol (C08821, C29H48O)
5-Dehydroavenasterol (C15783, C29H46O)

[Substrate-product pairs]
Isofucosterol / 5-Dehydroavenasterol (RC00138)

[Pathways]
Steroid biosynthesis (map00100)
Metabolic pathways (map01100)
Biosynthesis of secondary metabolites (map01110)

[Modules]
Phytosterol biosynthesis, squalene 2,3-epoxide => campesterol/sitosterol (M00917)

[Enzymes]
7-dehydrocholesterol reductase (EC 1.3.1.21)

[Orthologs]
7-dehydrocholesterol reductase (DHCR7, K00213): human DHCR7; Arabidopsis DWF5
